leucine-rich repeat-containing protein 41
KEGG ortholog K10347
Symbol: LRRC41, MUF1

Functional classification:
* KEGG Orthology (KO) > Brite Hierarchies > Protein families: genetic information processing > Ubiquitin system
* Ubiquitin system > Ubiquitin ligases (E3) > Multi subunit Ring-finger type E3 > Cul5 complex > Target recognizing subunit

Genes in model organisms:
* Homo sapiens (human): LRRC41
* Mus musculus (house mouse): Lrrc41
* Rattus norvegicus (rat): Lrrc41
* Danio rerio (zebrafish): lrrc41

References:
* Kamura T et al. VHL-box and SOCS-box domains determine binding specificity for Cul2-Rbx1 and Cul5-Rbx2 modules of ubiquitin ligases. Genes Dev 18:3055-65 (2004) PMID:15601820
